MNXR205166: reaction in the MetaNetX namespace

Reaction: 1-hexadecanoylglycerone 3-phosphate + hexadecan-1-ol = hexadecanoate + 1-(1Z-Hexadecenyl)-Glycero-3-Phosphate + H(+)
Mass and charge balanced.
Compounds:
- 1-hexadecanoylglycerone 3-phosphate (MNXM1061; chebi:58303), C19H35O7P, charge -2, SMILES CCCCCCCCCCCCCCCC(=O)OCC(=O)COP(=O)([O-])[O-]
- hexadecan-1-ol (MNXM1370881; chebi:16125), C16H34O, charge 0, SMILES CCCCCCCCCCCCCCCCO
- hexadecanoate (MNXM108; chebi:7896), C16H31O2, charge -1, SMILES CCCCCCCCCCCCCCCC(=O)[O-]
- 1-(1Z-Hexadecenyl)-Glycero-3-Phosphate (MNXM1560542; vmhM:M02017), C19H37O6P, charge -2, SMILES CCCCCCCCCCCCCCC=COC[C@H](O)COP(=O)([O-])[O-]
- H(+) (MNXM1; mnx:PROTON), H, charge 1, SMILES [H+]

The same reaction in each source database:
- VMH HMR_0706: Hexadecanol + 1-palmitoyl-dihydroxyacetone-phosphate => h + Hexadecanoate (n-C16:0) + 1-(1Z-Hexadecenyl)-Glycero-3-Phosphate
